ATP adenylyltransferase
KEGG ortholog K19710
EC: 2.7.7.53

Reactions catalysed
* ADP + ATP <=> Orthophosphate + P1,P4-Bis(5'-adenosyl)tetraphosphate (R00126)
* Adenylyl sulfate + ATP <=> Sulfate + P1,P4-Bis(5'-adenosyl)tetraphosphate (R01618)

Pathways
* Purine metabolism (map00230)
* Metabolic pathways (map01100)

Functional classification
* Enzymes > 2. Transferases > 2.7  Transferring phosphorus-containing groups > 2.7.7  Nucleotidyltransferases > 2.7.7.53  ATP adenylyltransferase

Genes in model organisms
* Mycobacterium tuberculosis H37Rv: Rv2613c

Cross-references
* COG: COG0537
* GO: 0003877

References
* Mori S et al. Structural insights into the novel diadenosine 5',5'''-P(1),P(4)-tetraphosphate phosphorylase from Mycobacterium tuberculosis H37Rv. J Mol Biol 410:93-104 (2011) doi:10.1016/j.jmb.2011.04.059
